Reaction: Indoleamine 2,3-dioxygenase + Fe(3+) + heme b + 5-hydroxy-L-tryptophan = Enzyme-ferric Fe(III) heme-5-Hydroxy-L-tryptophan complex
Not balanced or not checked.

The same reaction in each source database:
- SABIO-RK: Fe3+ + 5-Hydroxy-L-tryptophan + Heme + Indoleamine 2,3-dioxygenase = Enzyme-ferric Fe(III) heme-5-Hydroxy-L-tryptophan complex

Names: indoleamine 2,3-dioxygenase
EC numbers: 1.13.11.52 (indoleamine 2,3-dioxygenase)
Source identifiers: SABIO-RK 15998
MetaNetX MNXR195350
